Pathway: menaquinone biosynthesis
Organism: Erwinia tasmaniensis (strain DSM 17950 / CFBP 7177 / CIP 109463 / NCPPB 4357 / Et1/99)

Class: Quinol/quinone metabolism

Sub-pathway: menaquinol from 1,4-dihydroxy-2-naphthoate
Step 2 of 2: Ubiquinone/menaquinone biosynthesis C-methyltransferase UbiE, gene ubiE (ETA_02350), UniProt B2VG41, EC 2.1.1.163, 2.1.1.201
  a 2-demethylmenaquinol + S-adenosyl-L-methionine = a menaquinol + S-adenosyl-L-homocysteine + H(+) [RHEA:42640]
  a 2-methoxy-6-(all-trans-polyprenyl)benzene-1,4-diol + S-adenosyl-L-methionine = a 5-methoxy-2-methyl-3-(all-trans-polyprenyl)benzene-1,4-diol + S-adenosyl-L-homocysteine + H(+) [RHEA:28286]
  Function: Methyltransferase required for the conversion of demethylmenaquinol (DMKH2) to menaquinol (MKH2) and the conversion of 2-polyprenyl-6-methoxy-1,4-benzoquinol (DDMQH2) to 2-polyprenyl-3-methyl-6-methoxy-1,4-benzoquinol (DMQH2).
  Evidence for the pathway: by sequence model
